uracil phosphoribosyltransferase
Rhea reaction RHEA:13017 (part 3 of 3)

Enzyme classification: EC 2.4.2.9, uracil phosphoribosyltransferase
Equation: UMP + diphosphate = 5-phospho-alpha-D-ribose 1-diphosphate + uracil
Left side:
- UMP [uridine 5'-monophosphate(2−)]: CHEBI:57865; formula C9H11N2O9P, charge -2; SMILES O=c1ccn([C@@H]2O[C@H](COP(=O)([O-])[O-])[C@@H](O)[C@H]2O)c(=O)[nH]1
- diphosphate [diphosphate(3−)]: CHEBI:33019; formula HO7P2, charge -3; SMILES O=P([O-])([O-])OP(=O)([O-])O
Right side:
- 5-phospho-alpha-D-ribose 1-diphosphate [5-O-phosphonato-α-D-ribofuranosyl diphosphate(5−)]: CHEBI:58017; formula C5H8O14P3, charge -5; SMILES O=P([O-])([O-])OC[C@H]1O[C@H](OP(=O)([O-])OP(=O)([O-])[O-])[C@H](O)[C@@H]1O
- uracil: CHEBI:17568; formula C4H4N2O2, charge 0; SMILES O=c1cc[nH]c(=O)[nH]1
Reaction SMILES (left to right): O=C1C=CN([C@@H]2O[C@H](COP(=O)([O-])[O-])[C@@H](O)[C@H]2O)C(=O)N1.O=P([O-])([O-])OP(=O)([O-])O>>O=P([O-])([O-])OC[C@H]1O[C@H](OP(=O)([O-])OP(=O)([O-])[O-])[C@H](O)[C@@H]1O.O=C1C=CNC(=O)N1
Status: approved, chemically balanced.
Gene Ontology function: GO:0004845 uracil phosphoribosyltransferase activity
Cross-references: EcoCyc URACIL-PRIBOSYLTRANS-RXN; MetaCyc URACIL-PRIBOSYLTRANS-RXN; KEGG R00966

- Psychromonas ingrahamii (strain DSM 17664 / CCUG 51855 / 37): upp, Uracil phosphoribosyltransferase (A1SVA9; by sequence model)
- Pyrobaculum aerophilum (strain ATCC 51768 / DSM 7523 / JCM 9630 / CIP 104966 / NBRC 100827 / IM2): upp, Uracil phosphoribosyltransferase (Q8ZWV9; by sequence model)
- Pyrobaculum arsenaticum (strain DSM 13514 / JCM 11321 / PZ6): upp, Uracil phosphoribosyltransferase (A4WMQ7; by sequence model)
- Pyrobaculum islandicum (strain DSM 4184 / JCM 9189 / GEO3): upp, Uracil phosphoribosyltransferase (A1RV13; by sequence model)
- Pyrococcus abyssi (strain GE5 / Orsay): upp, Uracil phosphoribosyltransferase (Q9V0K1; by sequence model)
- Pyrococcus furiosus (strain ATCC 43587 / DSM 3638 / JCM 8422 / Vc1): upp, Uracil phosphoribosyltransferase (Q8U1G7; by sequence model)
- Ralstonia nicotianae (strain ATCC BAA-1114 / GMI1000) (Ralstonia solanacearum): upp, Uracil phosphoribosyltransferase (Q8XXC7; by sequence model); pyrR, Bifunctional protein PyrR (Q8Y1L3; by sequence model)
- Ralstonia pickettii (strain 12J): upp, Uracil phosphoribosyltransferase (B2U8Z0; by sequence model)
- Renibacterium salmoninarum (strain ATCC 33209 / DSM 20767 / JCM 11484 / NBRC 15589 / NCIMB 2235): upp, Uracil phosphoribosyltransferase (A9WLN5; by sequence model)
- Rhizobium etli (strain CIAT 652): upp, Uracil phosphoribosyltransferase (B3PXN0; by sequence model)
- Rhizobium johnstonii (strain DSM 114642 / LMG 32736 / 3841) (Rhizobium leguminosarum bv. viciae): upp, Uracil phosphoribosyltransferase (Q1MMV8; by sequence model)
- Rhizobium leguminosarum bv. trifolii (strain WSM2304): upp, Uracil phosphoribosyltransferase (B5ZXI2; by sequence model)
- Rhizobium meliloti (strain 1021) (Ensifer meliloti) (Sinorhizobium meliloti): upp, Uracil phosphoribosyltransferase (Q92T49; by sequence model)
- Rhizobium rhizogenes (strain K84 / ATCC BAA-868) (Agrobacterium radiobacter): upp, Uracil phosphoribosyltransferase (B9J6V7; by sequence model)
- Rhodococcus jostii (strain RHA1): upp, Uracil phosphoribosyltransferase (Q0SK44; by sequence model)
- Rhodococcus opacus (strain B4): upp, Uracil phosphoribosyltransferase (C1ARF7; by sequence model)
- Rhodospirillum centenum (strain ATCC 51521 / SW): upp, Uracil phosphoribosyltransferase (B6IW12; by sequence model)
- Roseiflexus castenholzii (strain DSM 13941 / HLO8): pyrR, Bifunctional protein PyrR (A7NLW5; by sequence model); upp, Uracil phosphoribosyltransferase (A7NRA6; by sequence model)
- Roseiflexus sp. (strain RS-1): upp, Uracil phosphoribosyltransferase (A5UQV0; by sequence model); pyrR, Bifunctional protein PyrR (A5UX79; by sequence model)
- Rubrobacter xylanophilus (strain DSM 9941 / JCM 11954 / NBRC 16129 / PRD-1): pyrR, Bifunctional protein PyrR (Q1AVY5; by sequence model)
- Ruminiclostridium cellulolyticum (strain ATCC 35319 / DSM 5812 / JCM 6584 / H10) (Clostridium cellulolyticum): upp, Uracil phosphoribosyltransferase (B8I567; by sequence model)
- Saccharolobus islandicus (strain L.S.2.15 / Lassen #1) (Sulfolobus islandicus): upp, Uracil phosphoribosyltransferase (C3MRJ6; by sequence model)
- Saccharolobus islandicus (strain M.14.25 / Kamchatka #1) (Sulfolobus islandicus): upp, Uracil phosphoribosyltransferase (C3MY92; by sequence model)
- Saccharolobus islandicus (strain M.16.27) (Sulfolobus islandicus): upp, Uracil phosphoribosyltransferase (C3MZM1; by sequence model)
- Saccharolobus islandicus (strain M.16.4 / Kamchatka #3) (Sulfolobus islandicus): upp, Uracil phosphoribosyltransferase (C4KIV1; by sequence model)
- Saccharolobus islandicus (strain Y.G.57.14 / Yellowstone #1) (Sulfolobus islandicus): upp, Uracil phosphoribosyltransferase (C3N7P3; by sequence model)
- Saccharolobus islandicus (strain Y.N.15.51 / Yellowstone #2) (Sulfolobus islandicus): upp, Uracil phosphoribosyltransferase (C3NFT0; by sequence model)
- Salinibacter ruber (strain DSM 13855 / M31): upp, Uracil phosphoribosyltransferase (Q2S320; by sequence model)
- Salmonella agona (strain SL483): upp, Uracil phosphoribosyltransferase (B5F173; by sequence model)
- Salmonella arizonae (strain ATCC BAA-731 / CDC346-86 / RSK2980): upp, Uracil phosphoribosyltransferase (A9MHP1; by sequence model)
- Salmonella choleraesuis (strain SC-B67): upp, Uracil phosphoribosyltransferase (Q57LL1; by sequence model)
- Salmonella dublin (strain CT_02021853): upp, Uracil phosphoribosyltransferase (B5FQJ0; by sequence model)
- Salmonella enteritidis PT4 (strain P125109): upp, Uracil phosphoribosyltransferase (B5R560; by sequence model)
- Salmonella gallinarum (strain 287/91 / NCTC 13346): upp, Uracil phosphoribosyltransferase (B5RCX0; by sequence model)
- Salmonella heidelberg (strain SL476): upp, Uracil phosphoribosyltransferase (B4TD73; by sequence model)
- Salmonella newport (strain SL254): upp, Uracil phosphoribosyltransferase (B4T0M7; by sequence model)
- Salmonella paratyphi A (strain AKU_12601): upp, Uracil phosphoribosyltransferase (B5BB06; by sequence model)
- Salmonella paratyphi A (strain ATCC 9150 / SARB42): upp, Uracil phosphoribosyltransferase (Q5PNJ7; by sequence model)
- Salmonella paratyphi B (strain ATCC BAA-1250 / SPB7): upp, Uracil phosphoribosyltransferase (A9N2Y1; by sequence model)
- Salmonella paratyphi C (strain RKS4594): upp, Uracil phosphoribosyltransferase (C0PYQ8; by sequence model)
- Salmonella schwarzengrund (strain CVM19633): upp, Uracil phosphoribosyltransferase (B4TR74; by sequence model)
- Salmonella typhi: upp, Uracil phosphoribosyltransferase (P0A2M6; by sequence model)
- Salmonella typhimurium (strain LT2 / SGSC1412 / ATCC 700720): upp, Uracil phosphoribosyltransferase (P0A2M5; by sequence model)
- Schizosaccharomyces pombe (strain 972 / ATCC 24843) (Fission yeast): SPAC1B3.01c, Uracil phosphoribosyltransferase 1 (O13867); SPAC1399.04c, Uracil phosphoribosyltransferase 2 (Q9HE15); urg2, Uracil phosphoribosyltransferase urg2 (Q9US43; by similarity)
- Shewanella amazonensis (strain ATCC BAA-1098 / SB2B): upp, Uracil phosphoribosyltransferase (A1S7E5; by sequence model)
- Shewanella baltica (strain OS155 / ATCC BAA-1091): upp, Uracil phosphoribosyltransferase (A3D3D2; by sequence model)
- Shewanella baltica (strain OS185): upp, Uracil phosphoribosyltransferase (A6WM35; by sequence model)
- Shewanella baltica (strain OS195): upp, Uracil phosphoribosyltransferase (A9KY39; by sequence model)
- Shewanella baltica (strain OS223): upp, Uracil phosphoribosyltransferase (B8EAL3; by sequence model)
- Shewanella denitrificans (strain OS217 / ATCC BAA-1090 / DSM 15013): upp, Uracil phosphoribosyltransferase (Q12MF1; by sequence model)
- Shewanella frigidimarina (strain NCIMB 400): upp, Uracil phosphoribosyltransferase (Q084L0; by sequence model)
- Shewanella halifaxensis (strain HAW-EB4): upp, Uracil phosphoribosyltransferase (B0TPW8; by sequence model)
- Shewanella loihica (strain ATCC BAA-1088 / PV-4): upp, Uracil phosphoribosyltransferase (A3QD33; by sequence model)
- Shewanella oneidensis (strain ATCC 700550 / JCM 31522 / CIP 106686 / LMG 19005 / NCIMB 14063 / MR-1): upp, Uracil phosphoribosyltransferase (Q8EDI9; by sequence model)
- Shewanella pealeana (strain ATCC 700345 / ANG-SQ1): upp, Uracil phosphoribosyltransferase (A8H5Q9; by sequence model)
- Shewanella piezotolerans (strain WP3 / JCM 13877): upp, Uracil phosphoribosyltransferase (B8CN81; by sequence model)
- Shewanella putrefaciens (strain CN-32 / ATCC BAA-453): upp, Uracil phosphoribosyltransferase (A4Y5T9; by sequence model)
- Shewanella sediminis (strain HAW-EB3): upp, Uracil phosphoribosyltransferase (A8FUD4; by sequence model)
- Shewanella sp. (strain ANA-3): upp, Uracil phosphoribosyltransferase (A0KYA2; by sequence model)
- Shewanella sp. (strain MR-4): upp, Uracil phosphoribosyltransferase (Q0HHL7; by sequence model)
- Shewanella sp. (strain MR-7): upp, Uracil phosphoribosyltransferase (Q0HTW9; by sequence model)
- Shewanella sp. (strain W3-18-1): upp, Uracil phosphoribosyltransferase (A1RKQ4; by sequence model)
- Shewanella woodyi (strain ATCC 51908 / MS32): upp, Uracil phosphoribosyltransferase (B1KIG8; by sequence model)
- Shigella boydii serotype 18 (strain CDC 3083-94 / BS512): upp, Uracil phosphoribosyltransferase (B2TXS3; by sequence model)
- Shigella flexneri: upp, Uracil phosphoribosyltransferase (P0A8F3; by sequence model)
- Shigella flexneri serotype 5b (strain 8401): upp, Uracil phosphoribosyltransferase (Q0T222; by sequence model)
- Shouchella clausii (strain KSM-K16) (Alkalihalobacillus clausii): upp, Uracil phosphoribosyltransferase (Q5WB67; by sequence model)
- Sinorhizobium fredii (strain NBRC 101917 / NGR234): upp, Uracil phosphoribosyltransferase (C3MBH2; by sequence model)
- Sinorhizobium medicae (strain WSM419) (Ensifer medicae): upp, Uracil phosphoribosyltransferase (A6UET4; by sequence model)
- Sodalis glossinidius (strain morsitans): upp, Uracil phosphoribosyltransferase (Q2NS69; by sequence model)
- Solidesulfovibrio magneticus (strain ATCC 700980 / DSM 13731 / RS-1) (Desulfovibrio magneticus): upp, Uracil phosphoribosyltransferase (C4XJX5; by sequence model)
- Staphylococcus aureus (strain COL): upp, Uracil phosphoribosyltransferase (Q5HE88; by sequence model); pyrR, Bifunctional protein PyrR (Q5HGN4; by sequence model)
- Staphylococcus aureus (strain JH1): pyrR, Bifunctional protein PyrR (A6U117; by sequence model); upp, Uracil phosphoribosyltransferase (A6U3J7; by sequence model)
- Staphylococcus aureus (strain JH9): pyrR, Bifunctional protein PyrR (A5IS83; by sequence model); upp, Uracil phosphoribosyltransferase (A5IUQ7; by sequence model)
- Staphylococcus aureus (strain MRSA252): upp, Uracil phosphoribosyltransferase (Q6GEW3; by sequence model); pyrR, Bifunctional protein PyrR (Q6GHN7; by sequence model)
- Staphylococcus aureus (strain MSSA476): upp, Uracil phosphoribosyltransferase (Q6G7J8; by sequence model); pyrR, Bifunctional protein PyrR (Q6GA15; by sequence model)
- Staphylococcus aureus (strain MW2): pyrR, Bifunctional protein PyrR (P65945; by sequence model); upp, Uracil phosphoribosyltransferase (P67397; by sequence model)
- Staphylococcus aureus (strain Mu3 / ATCC 700698): pyrR, Bifunctional protein PyrR (A7X1E5; by sequence model); upp, Uracil phosphoribosyltransferase (A7X4V6; by sequence model)
- Staphylococcus aureus (strain Mu50 / ATCC 700699): pyrR, Bifunctional protein PyrR (P65943; by sequence model); upp, Uracil phosphoribosyltransferase (P67395; by sequence model)
- Staphylococcus aureus (strain N315): pyrR, Bifunctional protein PyrR (P65944; by sequence model); upp, Uracil phosphoribosyltransferase (P67396; by sequence model)
- Staphylococcus aureus (strain NCTC 8325 / PS 47): upp, Uracil phosphoribosyltransferase (Q2FWE6; by sequence model); pyrR, Bifunctional protein PyrR (Q2FZ77; by sequence model)
- Staphylococcus aureus (strain Newman): pyrR, Bifunctional protein PyrR (A6QG99; by sequence model); upp, Uracil phosphoribosyltransferase (A6QIV6; by sequence model)
- Staphylococcus aureus (strain USA300 / TCH1516): upp, Uracil phosphoribosyltransferase (A8YY79; by sequence model); pyrR, Bifunctional protein PyrR (A8Z3N5; by sequence model)
- Staphylococcus aureus (strain USA300): upp, Uracil phosphoribosyltransferase (Q2FF16; by sequence model); pyrR, Bifunctional protein PyrR (Q2FHP0; by sequence model)
- Staphylococcus aureus (strain bovine RF122 / ET3-1): upp, Uracil phosphoribosyltransferase (Q2YUJ2; by sequence model); pyrR, Bifunctional protein PyrR (Q2YXH0; by sequence model)
- Staphylococcus carnosus (strain TM300): upp, Uracil phosphoribosyltransferase (B9DMF2; by sequence model); pyrR, Bifunctional protein PyrR (B9DPQ3; by sequence model)
- Staphylococcus epidermidis (strain ATCC 12228 / FDA PCI 1200): pyrR, Bifunctional protein PyrR (Q8CPJ9; by sequence model); upp, Uracil phosphoribosyltransferase (Q8CRN4; by sequence model)
- Staphylococcus epidermidis (strain ATCC 35984 / DSM 28319 / BCRC 17069 / CCUG 31568 / BM 3577 / RP62A): upp, Uracil phosphoribosyltransferase (Q5HMB1; by sequence model); pyrR, Bifunctional protein PyrR (Q5HPZ3; by sequence model)
- Staphylococcus haemolyticus (strain JCSC1435): pyrR, Bifunctional protein PyrR (Q4L5Q0; by sequence model); upp, Uracil phosphoribosyltransferase (Q4L7Z3; by sequence model)
- Staphylococcus saprophyticus subsp. saprophyticus (strain ATCC 15305 / DSM 20229 / NCIMB 8711 / NCTC 7292 / S-41): pyrR, Bifunctional protein PyrR (Q49WX9; by sequence model); upp, Uracil phosphoribosyltransferase (Q49Z59; by sequence model)
- Stenotrophomonas maltophilia (strain K279a): upp, Uracil phosphoribosyltransferase (B2FLX2; by sequence model)
- Stenotrophomonas maltophilia (strain R551-3): upp, Uracil phosphoribosyltransferase (B4SS22; by sequence model)
- Streptococcus agalactiae serotype III (strain NEM316): upp, Uracil phosphoribosyltransferase (P67398; by sequence model); pyrR, Bifunctional protein PyrR (Q8E4G7; by sequence model)
- Streptococcus agalactiae serotype Ia (strain ATCC 27591 / A909 / CDC SS700): upp, Uracil phosphoribosyltransferase (Q3JZU9; by sequence model); pyrR, Bifunctional protein PyrR (Q3K0E8; by sequence model)
- Streptococcus agalactiae serotype V (strain ATCC BAA-611 / 2603 V/R): upp, Uracil phosphoribosyltransferase (P67399; by sequence model); pyrR, Bifunctional protein PyrR (Q8DYV9; by sequence model)
- Streptococcus equi subsp. equi (strain 4047): pyrR, Bifunctional protein PyrR (C0M760; by sequence model); upp, Uracil phosphoribosyltransferase (C0M7M9; by sequence model)
- Streptococcus equi subsp. zooepidemicus (strain H70): pyrR, Bifunctional protein PyrR (C0ME81; by sequence model); upp, Uracil phosphoribosyltransferase (C0MGT4; by sequence model)
- Streptococcus equi subsp. zooepidemicus (strain MGCS10565): pyrR, Bifunctional protein PyrR (B4U3B2; by sequence model); upp, Uracil phosphoribosyltransferase (B4U4M9; by sequence model)
- Streptococcus gordonii (strain Challis / ATCC 35105 / BCRC 15272 / CH1 / DL1 / V288): pyrR, Bifunctional protein PyrR (A8AX86; by sequence model); upp, Uracil phosphoribosyltransferase (A8AYQ0; by sequence model)
- Streptococcus mutans serotype c (strain ATCC 700610 / UA159): upp, Uracil phosphoribosyltransferase (Q8DST6; by sequence model); pyrR, Bifunctional protein PyrR (Q8DUP7; by sequence model)
- Streptococcus pneumoniae (strain 70585): pyrR, Bifunctional protein PyrR (C1C7Q6; by sequence model)
- Streptococcus pneumoniae (strain ATCC 700669 / Spain 23F-1): pyrR, Bifunctional protein PyrR (B8ZJU2; by sequence model)
- Streptococcus pneumoniae (strain ATCC BAA-255 / R6): pyrR, Bifunctional protein PyrR (P65947; by sequence model); upp, Uracil phosphoribosyltransferase (Q8DQI3; by sequence model)
- Streptococcus pneumoniae (strain CGSP14): pyrR, Bifunctional protein PyrR (B2IQ70; by sequence model)
- Streptococcus pneumoniae (strain Hungary19A-6): pyrR, Bifunctional protein PyrR (B1IC68; by sequence model)
- Streptococcus pneumoniae (strain JJA): pyrR, Bifunctional protein PyrR (C1CEN2; by sequence model)
- Streptococcus pneumoniae (strain P1031): pyrR, Bifunctional protein PyrR (C1CL12; by sequence model)
- Streptococcus pneumoniae (strain Taiwan19F-14): pyrR, Bifunctional protein PyrR (C1CR28; by sequence model)
- Streptococcus pneumoniae serotype 19F (strain G54): pyrR, Bifunctional protein PyrR (B5E515; by sequence model)
- Streptococcus pneumoniae serotype 2 (strain D39 / NCTC 7466): pyrR, Bifunctional protein PyrR (Q04K45; by sequence model)
- Streptococcus pneumoniae serotype 4 (strain ATCC BAA-334 / TIGR4): pyrR, Bifunctional protein PyrR (P65946; by sequence model); upp, Uracil phosphoribosyltransferase (Q97RQ3; by sequence model)
- Streptococcus pyogenes serotype M1: upp, Uracil phosphoribosyltransferase (P67400; by sequence model); pyrR, Bifunctional protein PyrR (Q9A0D0; by sequence model)
- Streptococcus pyogenes serotype M12 (strain MGAS2096): pyrR, Bifunctional protein PyrR (Q1JCF0; by sequence model)
- Streptococcus pyogenes serotype M12 (strain MGAS9429): pyrR, Bifunctional protein PyrR (Q1JMD0; by sequence model); upp, Uracil phosphoribosyltransferase (Q1JN85; by sequence model)
- Streptococcus pyogenes serotype M18 (strain MGAS8232): pyrR, Bifunctional protein PyrR (P59013; by sequence model); upp, Uracil phosphoribosyltransferase (P67402; by sequence model)
- Streptococcus pyogenes serotype M2 (strain MGAS10270): upp, Uracil phosphoribosyltransferase (Q1JID6; by sequence model)
- Streptococcus pyogenes serotype M28 (strain MGAS6180): pyrR, Bifunctional protein PyrR (Q48U73; by sequence model); upp, Uracil phosphoribosyltransferase (Q48V26; by sequence model)
- Streptococcus pyogenes serotype M3 (strain ATCC BAA-595 / MGAS315): pyrR, Bifunctional protein PyrR (P0DD74; by sequence model); upp, Uracil phosphoribosyltransferase (P0DH34; by sequence model)
- Streptococcus pyogenes serotype M3 (strain SSI-1): pyrR, Bifunctional protein PyrR (P0DD75; by sequence model); upp, Uracil phosphoribosyltransferase (P0DH35; by sequence model)
- Streptococcus pyogenes serotype M4 (strain MGAS10750): pyrR, Bifunctional protein PyrR (Q1J796; by sequence model); upp, Uracil phosphoribosyltransferase (Q1J888; by sequence model)
- Streptococcus pyogenes serotype M49 (strain NZ131): upp, Uracil phosphoribosyltransferase (B5XJZ7; by sequence model); pyrR, Bifunctional protein PyrR (B5XKV8; by sequence model)
- Streptococcus pyogenes serotype M5 (strain Manfredo): pyrR, Bifunctional protein PyrR (A2RF64; by sequence model); upp, Uracil phosphoribosyltransferase (A2RG73; by sequence model)
- Streptococcus pyogenes serotype M6 (strain ATCC BAA-946 / MGAS10394): pyrR, Bifunctional protein PyrR (Q5XCS1; by sequence model); upp, Uracil phosphoribosyltransferase (Q5XDM5; by sequence model)
- Streptococcus salivarius: upp, Uracil phosphoribosyltransferase (P36399; by sequence model)
- Streptococcus sanguinis (strain SK36): pyrR, Bifunctional protein PyrR (A3CNI9; by sequence model); upp, Uracil phosphoribosyltransferase (A3CPK9; by sequence model)
- Streptococcus suis (strain 05ZYH33): pyrR, Bifunctional protein PyrR (A4VUG6; by sequence model); upp, Uracil phosphoribosyltransferase (A4VWM9; by sequence model)
- Streptococcus suis (strain 98HAH33): pyrR, Bifunctional protein PyrR (A4W0Q9; by sequence model)
- Streptococcus thermophilus (strain ATCC BAA-250 / LMG 18311): upp, Uracil phosphoribosyltransferase (Q5M5U5; by sequence model)
- Streptococcus thermophilus (strain ATCC BAA-491 / LMD-9): pyrR, Bifunctional protein PyrR (Q03LU2; by sequence model); upp, Uracil phosphoribosyltransferase (Q03M79; by sequence model)
- Streptococcus thermophilus (strain CNRZ 1066): pyrR, Bifunctional protein PyrR (Q5M0X3; by sequence model); upp, Uracil phosphoribosyltransferase (Q5M1A9; by sequence model)
- Streptococcus uberis (strain ATCC BAA-854 / 0140J): upp, Uracil phosphoribosyltransferase (B9DTU7; by sequence model); pyrR, Bifunctional protein PyrR (B9DU60; by sequence model)
- Streptomyces avermitilis (strain ATCC 31267 / DSM 46492 / JCM 5070 / NBRC 14893 / NCIMB 12804 / NRRL 8165 / MA-4680): upp, Uracil phosphoribosyltransferase (Q82FS4; by sequence model)
- Streptomyces coelicolor (strain ATCC BAA-471 / A3(2) / M145): upp, Uracil phosphoribosyltransferase (Q9AK76; by sequence model); pyrR, Bifunctional protein PyrR (Q9KXR1; by sequence model)
- Streptomyces griseus subsp. griseus (strain JCM 4626 / CBS 651.72 / NBRC 13350 / KCC S-0626 / ISP 5235): upp, Uracil phosphoribosyltransferase (B1VNY5; by sequence model)
- Stutzerimonas stutzeri (strain A1501) (Pseudomonas stutzeri): upp, Uracil phosphoribosyltransferase (A4VPB2; by sequence model)
- Sulfolobus acidocaldarius (strain ATCC 33909 / DSM 639 / JCM 8929 / NBRC 15157 / NCIMB 11770): upp, Uracil phosphoribosyltransferase (Q4JAV0; by sequence model)
- Sulfurisphaera tokodaii (strain DSM 16993 / JCM 10545 / NBRC 100140 / 7) (Sulfolobus tokodaii): upp, Uracil phosphoribosyltransferase (Q975Z7; by sequence model)
- Symbiobacterium thermophilum (strain DSM 24528 / JCM 14929 / IAM 14863 / T): upp, Uracil phosphoribosyltransferase (Q67TC9; by sequence model)
- Synechococcus elongatus (strain ATCC 33912 / PCC 7942 / FACHB-805) (Anacystis nidulans R2): upp, Uracil phosphoribosyltransferase (Q31MH4; by sequence model)
- Synechococcus sp. (strain ATCC 27144 / PCC 6301 / SAUG 1402/1) (Anacystis nidulans): upp, Uracil phosphoribosyltransferase (Q5MZF4; by sequence model)
- Synechococcus sp. (strain JA-2-3B'a(2-13)) (Cyanobacteria bacterium Yellowstone B-Prime): pyrR, Bifunctional protein PyrR (Q2JJ22; by sequence model)
- Synechococcus sp. (strain JA-3-3Ab) (Cyanobacteria bacterium Yellowstone A-Prime): pyrR, Bifunctional protein PyrR (Q2JX67; by sequence model)
- Synechocystis sp. (strain ATCC 27184 / PCC 6803 / Kazusa): upp, Uracil phosphoribosyltransferase (P72753; by sequence model); pyrR, Bifunctional protein PyrR (Q55758; by sequence model)
- Syntrophobacter fumaroxidans (strain DSM 10017 / MPOB): pyrR, Bifunctional protein PyrR (A0LH56; by sequence model)
- Thermoanaerobacter pseudethanolicus (strain ATCC 33223 / 39E) (Clostridium thermohydrosulfuricum): upp, Uracil phosphoribosyltransferase (B0K7G1; by sequence model); pyrR, Bifunctional protein PyrR (B0KA38; by sequence model)
- Thermoanaerobacter sp. (strain X514): upp, Uracil phosphoribosyltransferase (B0K1G2; by sequence model); pyrR, Bifunctional protein PyrR (B0K2F0; by sequence model)
- Thermococcus gammatolerans (strain DSM 15229 / JCM 11827 / EJ3): upp, Uracil phosphoribosyltransferase (C5A6P6; by sequence model)
- Thermococcus kodakarensis (strain ATCC BAA-918 / JCM 12380 / KOD1) (Pyrococcus kodakaraensis (strain KOD1)): upp, Uracil phosphoribosyltransferase (Q5JGQ6; by sequence model)
- Thermococcus onnurineus (strain NA1): upp, Uracil phosphoribosyltransferase (B6YTB2; by sequence model)
- Thermococcus sibiricus (strain DSM 12597 / MM 739): upp, Uracil phosphoribosyltransferase (C6A3U9; by sequence model)
- Thermosipho africanus (strain TCF52B): upp, Uracil phosphoribosyltransferase (B7IDR9; by sequence model)
- Thermosipho melanesiensis (strain DSM 12029 / CIP 104789 / BI429): upp, Uracil phosphoribosyltransferase (A6LMU0; by sequence model)
- Thermosynechococcus vestitus (strain NIES-2133 / IAM M-273 / BP-1): pyrR, Bifunctional protein PyrR (Q8DGJ7; by sequence model)
- Thermotoga maritima (strain ATCC 43589 / DSM 3109 / JCM 10099 / NBRC 100826 / MSB8): upp, Uracil phosphoribosyltransferase (Q9WZI0; by sequence model)
- Thermotoga neapolitana (strain ATCC 49049 / DSM 4359 / NBRC 107923 / NS-E): upp, Uracil phosphoribosyltransferase (B9KAQ6; by sequence model)
- Thermotoga petrophila (strain ATCC BAA-488 / DSM 13995 / JCM 10881 / RKU-1): upp, Uracil phosphoribosyltransferase (A5IJ64; by sequence model)
- Thermotoga sp. (strain RQ2): upp, Uracil phosphoribosyltransferase (B1L7Y5; by sequence model)
- Thermus aquaticus: pyrR, Bifunctional protein PyrR (P96078)
- Thermus thermophilus (strain ATCC 27634 / DSM 579 / HB8): upp, Uracil phosphoribosyltransferase (Q5SIQ7; by sequence model); pyrR, Bifunctional protein PyrR (Q5SK65)
- Thermus thermophilus (strain ATCC BAA-163 / DSM 7039 / HB27): upp, Uracil phosphoribosyltransferase (Q72J35; by sequence model); pyrR, Bifunctional protein PyrR (Q72KT9)
- Tolumonas auensis (strain DSM 9187 / NBRC 110442 / TA 4): upp, Uracil phosphoribosyltransferase (C4LC66; by sequence model)
- Treponema pallidum (strain DSM 117211 / Nichols): upp, Putative uracil phosphoribosyltransferase (O83462)
- Trichlorobacter lovleyi (strain ATCC BAA-1151 / DSM 17278 / SZ) (Geobacter lovleyi): upp, Uracil phosphoribosyltransferase (B3E677; by sequence model)
- Trichormus variabilis (strain ATCC 29413 / PCC 7937) (Anabaena variabilis): pyrR, Bifunctional protein PyrR (Q3M8F0; by sequence model)
- Ureaplasma parvum serovar 3 (strain ATCC 27815 / 27 / NCTC 11736): upp, Uracil phosphoribosyltransferase (B1AIA5; by sequence model)
- Ureaplasma parvum serovar 3 (strain ATCC 700970): upp, Uracil phosphoribosyltransferase (Q9PR28; by sequence model)
- Ureaplasma urealyticum serovar 10 (strain ATCC 33699 / Western): upp, Uracil phosphoribosyltransferase (B5ZAU8; by sequence model)
- Variovorax paradoxus (strain S110): upp, Uracil phosphoribosyltransferase (C5CLM9; by sequence model)
- Verminephrobacter eiseniae (strain EF01-2): upp, Uracil phosphoribosyltransferase (A1WQN5; by sequence model)
- Vibrio cholerae serotype O1 (strain ATCC 39315 / El Tor Inaba N16961): upp, Uracil phosphoribosyltransferase (Q9KPY7; by sequence model)
- Vibrio cholerae serotype O1 (strain ATCC 39541 / Classical Ogawa 395 / O395): upp, Uracil phosphoribosyltransferase (A5F642; by sequence model)
- Vibrio cholerae serotype O1 (strain M66-2): upp, Uracil phosphoribosyltransferase (C3LPM9; by sequence model)
- Vibrio parahaemolyticus serotype O3:K6 (strain RIMD 2210633): upp, Uracil phosphoribosyltransferase (Q87MH1; by sequence model)
- Vibrio vulnificus (strain YJ016): upp, Uracil phosphoribosyltransferase (Q7MIK2; by sequence model)
- Wolinella succinogenes (strain ATCC 29543 / DSM 1740 / CCUG 13145 / JCM 31913 / LMG 7466 / NCTC 11488 / FDC 602W) (Vibrio succinogenes): upp, Uracil phosphoribosyltransferase (Q7M8H6; by sequence model)
- Xanthomonas campestris pv. campestris (strain 8004): upp, Uracil phosphoribosyltransferase (Q4UVY0; by sequence model)
- Xanthomonas campestris pv. campestris (strain ATCC 33913 / DSM 3586 / NCPPB 528 / LMG 568 / P 25): upp, Uracil phosphoribosyltransferase (Q9RBJ3; by sequence model)
- Xanthomonas campestris pv. campestris (strain B100): upp, Uracil phosphoribosyltransferase (B0RRQ3; by sequence model)
- Xanthomonas citri pv. citri (strain 306): upp, Uracil phosphoribosyltransferase (P59001; by sequence model)
- Xanthomonas euvesicatoria pv. vesicatoria (strain 85-10) (Xanthomonas campestris pv. vesicatoria): upp, Uracil phosphoribosyltransferase (Q3BS29; by sequence model)
- Xanthomonas oryzae pv. oryzae (strain MAFF 311018): upp, Uracil phosphoribosyltransferase (Q2P2V7; by sequence model)
- Yersinia enterocolitica serotype O:8 / biotype 1B (strain NCTC 13174 / 8081): upp, Uracil phosphoribosyltransferase (A1JKZ8; by sequence model)
- Yersinia pestis: upp, Uracil phosphoribosyltransferase (Q8ZCX9; by sequence model)
- Yersinia pestis (strain Pestoides F): upp, Uracil phosphoribosyltransferase (A4TMP2; by sequence model)
- Yersinia pestis bv. Antiqua (strain Angola): upp, Uracil phosphoribosyltransferase (A9QZW6; by sequence model)
- Yersinia pestis bv. Antiqua (strain Antiqua): upp, Uracil phosphoribosyltransferase (Q1C5P3; by sequence model)
- Yersinia pestis bv. Antiqua (strain Nepal516): upp, Uracil phosphoribosyltransferase (Q1CK39; by sequence model)
- Yersinia pseudotuberculosis serotype I (strain IP32953): upp, Uracil phosphoribosyltransferase (Q668E6; by sequence model)
- Yersinia pseudotuberculosis serotype IB (strain PB1/+): upp, Uracil phosphoribosyltransferase (B2K9J9; by sequence model)
- Yersinia pseudotuberculosis serotype O:1b (strain IP 31758): upp, Uracil phosphoribosyltransferase (A7FG38; by sequence model)
- Yersinia pseudotuberculosis serotype O:3 (strain YPIII): upp, Uracil phosphoribosyltransferase (B1JSF5; by sequence model)

Literature: PMID:19645718, PMID:12037295, PMID:9247925, PMID:15752360, PMID:7798145, PMID:11773618, PMID:8856065
